CCL5: pathway-derived functional interactions
Reactome functional interaction network. Organism: Homo sapiens.

CCL5 is acted on by [expression control] ATF1, ATF3, CEBPA, CEBPB, CEBPD, CREB1, FOS, FOSB, JUN, JUND, NFKB1, REL, RELA, SPI1.
CCL5 is functionally linked, without direction, to [same complex, shared input] ACKR2, CCR3, CCR4, CCR5, GNAI1, GNAI2, GNAI3, GNAT3, GNB1, GNG2, SDC1, SDC4.
CCL5 is inhibited by (-) [inhibition] GPSM1, GPSM3.